Curated chemical-gene interactions, Comparative Toxicogenomics Database
Organism: Oryctolagus cuniculus

Interactions in context:
- the compound inhibits the reaction [Chlorpyrifos inhibits the reaction [ABCG2 protein results in increased secretion of bisbenzimide ethoxide trihydrochloride]] (PMID 27288731)

Compound: tryptoquivaline (MeSH C010522)
